EC 4.2.1.27: acetylenecarboxylate hydratase

Other names: acetylenemonocarboxylate hydratase; alkynoate hydratase; malonate-semialdehyde dehydratase
Class: Lyases (EC 4.-.-.-) > Carbon-oxygen lyases (EC 4.2.-.-) > Hydro-lyases (EC 4.2.1.-)
Reaction catalysed:
- 3-oxopropanoate = propynoate + H2O
Rhea reactions: 3-oxopropanoate = propynoate + H2O (RHEA:17957)
Comments:
- The reaction is effectively irreversible, favoring oxopropanoate (malonic semialdehyde) and its tautomers.
- Also acts on but-3-ynoate forming acetoacetate.
- The mechanism appears to involve hydration of the acetylene to 3-hydroxypropenoate, which will spontaneously tautomerize to 3-oxopropanoate.
- It is thus analogous to EC 4.1.1.78 in its mechanism.
- Formerly EC 4.2.1.71.
